Mechanism via which TYMP modifies epigenetic and resists apoptosis TYMP catalyzes the conversion of thymidine to thymine and 2DDR, which binds to integrin AVB3/A5B1 on progenitor cells, thereby activating the PI3K pathway
Thymidine phosphorylase in nucleotide metabolism: physiological functions and its implications in tumorigenesis and anti-cancer therapy. Bo Huang, et al. Front Immunol. 2025;16(NA). PMC12037492, F3

Mechanism via which TYMP modifies epigenetic and resists apoptosis TYMP catalyzes the conversion of thymidine to thymine and 2DDR, which binds to integrin αVβ3/α5β1 on progenitor cells, thereby activating the PI3K pathway. Once activated, PI3K promotes the conversion of PIP2 to PIP3, leading to the phosphorylation of Akt via PDK1 and mTORC2, completing Akt activation. Activated Akt inhibits FOXO, a key initiator of apoptosis, thereby promoting cell survival. Additionally, Akt can enhance tumor growth by suppressing the expression of tumor suppressor proteins P21 and P27. Furthermore, Akt acts on the MDM2 oncoprotein, negatively regulating the p53 tumor suppressor, thus resisting apoptosis and promoting tumor cell survival. Activated Akt also upregulates the expression of DNMT3A, leading to the hypermethylation of key genes such as RUNX2, osterix, and IRF8

Text mining of the figure suggests these Homo sapiens genes: TYMP, PDK1, MDM2, DNMT3A, RUNX2, IRF8
